Text mining of the figure suggests these Homo sapiens genes: LTA, MYD88, TLR2

Caption: NF-κB, MAPK and Oct-1 pathways for expression of β-defensins. NF-κB can be triggered by various stimuli, such as E. coli and LPS. Upon activation, IKK phosphorylates IκB kinase, resulting in the phosphorylation and subsequent degradation of IκB. Additionally, PPARγ inhibits the translocation of NF-κB into the nucleus through physical interaction, and E. coli significantly diminishes this interaction (cross sign). This process releases the NF-κB dimer, allowing it to move into the nucleus. In the udders of healthy cows, there exist a notable amount of active NF-κB factors, primarily NF-κB p50 homodimers, contributing to the continuous expression of β-defensins. Stimulation predominantly recruits NF-κB-p65, altering the balance from primarily p50 homodimers occupying the resting promoter to heterodimers (NF-κB-p65, -p50). S. aureus deactivates the TLR-4/MyD88/NF-κB axis (represented by a T-line) by obstructing MyD88-dependent signaling, which serves as the principal regulator of the TLR signaling pathway. Exposure of MECs to LPS triggers a robust activation of the MAPK pathway (depicted by thick arrows). This activation includes the phosphorylation of MAPK components, JNK1/2, ERK1/2, and p38, which correlates with an increase in β-defensin expression. S. aureus activates JNK1/2 (thick arrow), reduces the phosphorylation of ERK1/2 (dashed arrow), while exhibiting no impact on p38 MAPK levels (solid arrow). Stimulation of the MAPK pathway can lead to the activation of AP-1. Oct-1 operates as a transcription factor in the regulation of β-defensin expression. However, it remains unresponsive to LPS stimulation (indicated by the T-line), and the cascade associated with this process has not yet been explored (indicated by a red question mark). AP-1 = Activator Protein-1; E. coli = Escherichia coli; ERK = Extracellular Signal-Regulated Kinases; IκB = Inhibitors of κB; IKK = IκB Kinase; JNK = Jun Amino-Terminal Kinases; LPS = Lipopolysaccharides; LTA = Lipoteichoic Acid; MECs = Mammary Epithelial Cells; MAPK = Mitogen-Activated Protein Kinase; MyD88 = Myeloid Differentiation Primary Response 88; NF-κB = Nuclear Factor-Kappa B; Oct-1 = Octamer Transcription Factor-1; P = Phosphorus; PPARγ = Peroxisome Proliferator-Activated Receptor Gamma; S. aureus = Staphylococcus aureus; TLR = Toll-Like Receptor.
Paper: Expression, Regulation, and Function of β-Defensins in the Bovine Mammary Glands: Current Knowledge and Future Perspectives. Mojtaba Daneshi, et al. Animals (Basel). 2023 Nov;13(21). PMC10650070, F2
Pathway figure: NFKB, MAPK and Oct-1 pathways for expression of Beta-defensins
